MNXR117836: 13-epi-manool synthase

Reaction: diphosphate (MNXM11) + 13-epi-manool (MNXM97644) = (+)-copalyl diphosphate (MNXM738940) + H2O (WATER)
Mass and charge balanced.
Compounds:
- diphosphate (MNXM11; chebi:33019), HO7P2, charge -3, SMILES [H]OP(=O)([O-])OP(=O)([O-])[O-]
- 13-epi-manool (MNXM97644; chebi:76944), C20H34O, charge 0, SMILES C=C[C@@](C)(O)CC[C@H]1C(=C)CC[C@H]2C(C)(C)CCC[C@]12C
- (+)-copalyl diphosphate (MNXM738940; chebi:58635), C20H33O7P2, charge -3, SMILES C=C1CC[C@H]2C(C)(C)CCC[C@]2(C)[C@H]1CC/C(C)=C/COP(=O)([O-])OP(=O)([O-])[O-]
- H2O (WATER; mnx:WATER), H2O, charge 0, SMILES [H]O[H]
EC numbers: 4.2.3; 4.2.3.-

The same reaction in each source database:
- MetaCyc RXN-12988 (13-epi-manool synthase): (+)-copalyl diphosphate + H2O => 13-epi-manool + diphosphate
- Rhea 40015: (+)-copalyl diphosphate + H2O = 13-epi-manool + diphosphate
- ModelSEED rxn23291 (13-epi-manool synthase; RXN-12988.c): H2O + Copalyl diphosphate = PPi + H+ + 13-epi-manool
